A compound

Properties:
  Formula: C87H138O49
  Exact mass: 1966.8307
  Mol weight: 1967.99

Classification:
  Phytochemical compounds > Terpenoids > Triterpenoids (C30) > Dammarenes

Name of this compound: Saponoside D
KEGG compound C08977

Cross-references:
  CAS: 29741-72-8
  PubChem: 11169
  KNApSAcK: C00003550
  NIKKAJI: J2.767.670G
